Predicted human protein complexes, hu.MAP 2.0, confidence level 4 of 5 (1 is the highest)

Complex 06910: PPIAL4D, AKR1B15, AKR1B10, AKR1D1, PGM2L1, AKR1C1, ATOX1, LDHB, LDHA, UPP1, HADH
Complex 06911: RAB33B, RAB1B, RAB1A, ACOX1
Complex 06915: MRPL43, MALSU1
Complex 06921: ZSCAN32, ZSCAN30, SCAND1, ZNF24
Complex 06927: ECHS1, NOVA1, GSTZ1, NOVA2, GLTP, PRCP, HADH
Complex 06933: ERLEC1, SEL1L, LONP2, JAM3, OS9
Complex 06934: TGFBR2, PTGER3, ACVR2A, MYADM, FMN2
Complex 06940: SNRNP25, FARP1, SNRPN, SNRPC, DPP8
Complex 06945: PPP2R5D, PPP1R7, PPP1R2, PDIA4, SUOX, XDH
Complex 06947: SUPT20H, SUPT3H, TADA2A, TADA2B, SUPT7L, TADA1, KAT2A, TAF9B, TAF5L, SGF29, TAF12, TAF10, TAF6L, KAT2B, TADA3, TAF9, MBIP
Complex 06948: RSL1D1, CCDC86, RPL35, RRP12, DDX50, H1-10, SRP72, NKRF
Complex 06966: CEP44, CEP85, SOX13, SOX5
Complex 06972: TPD52L2, TPD52L1
Complex 06973: PRIMPOL, TWNK
Complex 06980: HEATR5B, AP1G2, AP1S2, AP1AR, AFTPH, SYNRG
Complex 06987: TPPP3, KYAT1, OPA1, ADA
Complex 06988: ZDHHC17, PLSCR4
Complex 06990: RPTOR, CASP3, HSPB6, HSPB8, BAG3
Complex 06999: TRPC4AP, SMOC1, KDM4D, CRBN
Complex 07000: PTP4A1, PTP4A3, PTP4A2, CNNM4, CNNM1
Complex 07004: RSBN1L, RSBN1
Complex 07005: GALNS, MESD, ARSA
Complex 07012: CEP55, BSPRY, DEAF1, ABHD6, NCS1
Complex 07014: GPR35, POTEE, MAPK4, PRG2, PMM1
Complex 07015: MRPL50, MTERF3, PTCD1, RCC1L, THAP9, NGRN